Tssk1 (MGI:MGI:1347557)
Organism: Mus musculus
Type: Gene Ontology causal activity model

Annotated activities:
- Tssk1 has protein binding; input Tfg [physical interaction: PMID 11591653]